RHEA:54516: manoyl oxide synthase

Enzyme classification: EC 4.2.3.190, manoyl oxide synthase
Equation: 8-hydroxycopalyl diphosphate = (13R)-manoyl oxide + diphosphate
Left side:
- 8-hydroxycopalyl diphosphate [copal-8-ol diphosphate(3−)]: CHEBI:64283; formula C20H35O8P2, charge -3; SMILES C/C(=C\COP(=O)([O-])OP(=O)([O-])[O-])CC[C@@H]1[C@@]2(C)CCCC(C)(C)[C@@H]2CC[C@@]1(C)O
Right side:
- (13R)-manoyl oxide: CHEBI:138234; formula C20H34O, charge 0; SMILES C=C[C@@]1(C)CC[C@H]2[C@@]3(C)CCCC(C)(C)[C@@H]3CC[C@@]2(C)O1
- diphosphate [diphosphate(3−)]: CHEBI:33019; formula HO7P2, charge -3; SMILES O=P([O-])([O-])OP(=O)([O-])O
Reaction SMILES (left to right): [H][C@@]12CC[C@@](C)(O)[C@H](CC/C(C)=C/COP(=O)([O-])OP(=O)([O-])[O-])[C@@]1(C)CCCC2(C)C>>[H][C@@]12CC[C@](C)(C=C)O[C@]1(C)CC[C@@]1([H])C(C)(C)CCC[C@]21C.O=P([O-])([O-])OP(=O)([O-])O
Status: approved, chemically balanced.
Gene Ontology function: GO:0062206 manoyl oxide synthase activity
Cross-references: MetaCyc RXN-11774; KEGG R11857

Enzymes curated in Swiss-Prot (1 proteins, 1 organisms):
- Marrubium vulgare (White horehound): ELS, 9,13-epoxylabda-14-ene synthase, chloroplastic (A0A075FBG7; experimental; PMID:24990389)

Literature: PMID:24990389, PMID:23613273, PMID:24481136
